Regulon: TnrA regulon
Species: Bacillus pumilus SAFR-032
Database: RegPrecise 3
Biological process: Nitrogen assimilation
Effector: NrgB, ammonium uptake protein; NrgA, ammonium uptake protein; Feedback-inhibited GlnA, glutamine synthetase
Regulator family: MerR
Regulator locus tag: BPUM_1230
Regulog: TnrA - Bacillales
Regulator type: Transcription factor
Regulation mode: repressor (activator)
Size: 49 genes in 23 operons
Method: comparative genomics reconstruction; positions are relative to the first gene's start codon

Regulated operons:
- argC-argJ-argB-argD-carA-carB-argF. Site: TGTTAAATAATTTCACA at -34 (score 4.7). Genes: argC (BPUM_1042): N-acetyl-gamma-glutamyl-phosphate reductase (EC 1.2.1.38); argJ (BPUM_1043): Glutamate N-acetyltransferase (EC 2.3.1.35) / N-acetylglutamate synthase (EC 2.3.1.1); argB (BPUM_1044): Acetylglutamate kinase (EC 2.7.2.8); argD (BPUM_1045): Acetylornithine aminotransferase (EC 2.6.1.11); carA (BPUM_1046): Carbamoyl-phosphate synthase small chain (EC 6.3.5.5); carB (BPUM_1047): Carbamoyl-phosphate synthase large chain (EC 6.3.5.5); argF (BPUM_1048): Ornithine carbamoyltransferase (EC 2.1.3.3).
- ilvE. Site: TGTGAAAAAATATGACA at -312 (score 4.9). Genes: ilvE (BPUM_2473): Branched-chain amino acid aminotransferase (EC 2.6.1.42).
- glnQ-glnH-glnM-glnP. Site: TGTTAAAAATGAATACA at -93 (score 3.8). Genes: glnQ (BPUM_2382): Glutamine transport ATP-binding protein GlnQ (TC 3.A.1.3.2); glnH (BPUM_2383): Glutamine ABC transporter, periplasmic glutamine-binding protein (TC 3.A.1.3.2); glnM (BPUM_2384): Glutamine transport system permease protein GlnP (TC 3.A.1.3.2); glnP (BPUM_2385): Glutamine transport system permease protein GlnP (TC 3.A.1.3.2).
- glnR-glnA. Sites: TGTTAATATTCCTAACA at -82 (score 4.4); TGACATATAATATAACA at -59 (score 5.1); TATAATATAACATGACA at -54 (score 4.2). Genes: glnR (BPUM_1636): Transcriptional regulator of nitrogen excess response, MerR family; glnA (BPUM_1637): Glutamine synthetase type I (EC 6.3.1.2).
- gltA-gltB. Site: TGTGAGATTTTATTACT at -54 (score 4.6). Genes: gltA (BPUM_1814): Glutamate synthase [NADPH] large chain (EC 1.4.1.13); gltB (BPUM_1813): Glutamate synthase [NADPH] small chain (EC 1.4.1.13).
- gltC. Site: AGTAATAAAATCTCACA at -116 (score 4.6). Genes: gltC (BPUM_1815): Transcriptional regulator of glutamate biosynthesis (LysR family).
- ilvD. Site: GGTCAGATTTTATGACA at -162 (score 5). Genes: ilvD (BPUM_1922): Dihydroxy-acid dehydratase (EC 4.2.1.9).
- capB-capC-capA-capE-pgdS. Site: TGAAAGATTATGTTACA at -106 (score 4.9). Genes: capB (BPUM_3259): Poly-gamma-glutamate synthase subunit (EC 6.3.2.-); capC (BPUM_3258): Poly-gamma-glutamate synthase subunit (EC 6.3.2.-); capA (BPUM_3257): Poly-gamma-glutamate synthase subunit (EC 6.3.2.-); capE (BPUM_3256): Poly-gamma-glutamate synthase subunit (EC 6.3.2.-); pgdS (BPUM_3255): Gamma-DL-glutamyl hydrolase PgsS (EC 3.4.19.-).
- pucR. Site: TGTCATGTTAGTTGACA at -142 (score 4.4). Genes: pucR (BPUM_2903): Transcriptional regulator of the purine degradation operon, PucR family.
- yqzL-recO. Site: TGTCATAAAATCTGACA at -134 (score 5.5). Genes: yqzL (BPUM_2261): Hypothetical protein; recO (BPUM_2260): DNA recombination and repair protein RecO.
- tnrA. Sites: TGTCAACTTTCCTTCCA at -121 (score 4); TGTTATATTTTCTAACA at -80 (score 5.5). Genes: tnrA (BPUM_1230): Transcriptional regulator of nitrogen assimilation, MerR family.
- yclG. Site: TGAAAGAATTTATTTAA at -73 (score 3.8). Genes: yclG (BPUM_0344): Pectate lyase family protein.
- lamB-ycsG-ycsI-kipI-kipA-kipR. Site: TGTTATATTTTCTAACA at -113 (score 5.5). Genes: lamB (BPUM_0379): Lactam utilization protein LamB; ycsG (BPUM_0380): Permease (transport protein); ycsI (BPUM_0381): Hypothetical protein; kipI (BPUM_0382): Allophanate hydrolase 2 subunit 1 (EC 3.5.1.54); kipA (BPUM_0383): Allophanate hydrolase 2 subunit 2 (EC 3.5.1.54); kipR (BPUM_0384): Transcriptional regulator of initiation of developmental transcription at the onset of sporulation, IclR family.
- ydaB. Site: TGAGATAAAATCTGCCA at -70 (score 4.5). Genes: ydaB (BPUM_0239): Long-chain-fatty-acid--CoA ligase (EC 6.2.1.3).
- ykzB-ykoL. Sites: TGTTAGAAAATATAACA at -123 (score 5.5); TGGAAGGAAAGTTGACA at -82 (score 4). Genes: ykzB (BPUM_1231): Hypothetical protein; ykoL (BPUM_1232): Hypothetical protein.
- yhjC-yodF. Sites: TGTGATCTAATCTGACA at -59 (score 4.9); TGCAAGGAAATTTGACA at 1 (score 4). Genes: yhjC (BPUM_1877): Hypothetical protein; yodF (BPUM_1878): Na+/solute symporter.
- ysnE-BPUM_3241. Site: TGTTCGTTTATGTGACA at -64 (score 4.3). Genes: ysnE (BPUM_3242): GNAT family acetyltransferase; BPUM_3241: Sugar ABC superfamily ATP binding cassette transporter, binding protein.
- yuiA-yuiB-yuiC. Site: TGACAGATTTTCTTACT at 20 (score 4.5). Genes: yuiA (BPUM_2871): Uncharacterized conserved protein contain two CXXC motifs; yuiB (BPUM_2870): Hypothetical protein; yuiC (BPUM_2869): Hypothetical protein.
- degU. Sites: TGTGAAAACAAATAAAA at -221 (score 3.4); TGGAAGGTAAAATGACC at -159 (score 3.8). Genes: degU (BPUM_3198): Transcriptional regulator essential for degradative enzyme expression and competence regulation, OmpR family.
- rapJ. Site: TTATGTAATAACTTACA at -89 (score 3.4). Genes: rapJ (BPUM_1615): Response regulator aspartate phosphatase I (EC 3.1.-.-).
- yclF. Sites: TTAAATAAATTCTTTCA at -183 (score 3.8); TGAAAGAATTTTTCATA at -141 (score 3.7). Genes: yclF (BPUM_0343): Di-tripeptide-proton ABC symporter.
- ykgA. Site: TGAGAGATTTTCTATCG at -82 (score 4.1). Genes: ykgA (BPUM_1193): Arginine deiminase (EC 3.5.3.6).
- ywoF. Site: TGTAAGATATTCTTTCA at -121 (score 5). Genes: ywoF (BPUM_3499): Pectin lyase like protein.
